SEC31A (Homo sapiens): relations recorded in Comparative Toxicogenomics Database
Pathway Commons computed the links between genes from records about chemicals. Many just mean that two genes share a chemical or a treatment in the cited papers.

SEC31A has its expression controlled by FGF2 [PMID 37664457]; NOG [PMID 27188386].
SEC31A has its state changed by ABCB1 [PMID 25728017, 28903495]; ALAD [PMID 16341691, 19515364, 20510440, 28903495, 30025905, 30081045]; ALDH2 [PMID 28212632, 28903495]; AQP7 [PMID 11972053, 32406909]; AQP9 [PMID 11972053, 19341753, 32406909]; AS3MT [PMID 28537708, 32406909]; BACH1 [PMID 28903495, 36096218]; CTSL [PMID 23968587, 32406909]; GCLM [PMID 25728017, 28903495]; GSTO1 [PMID 16930657, 32406909]; GSTT1 [PMID 25728017, 28903495]; HECTD4 [PMID 28212632, 28903495]; MT2A [PMID 22005883, 28903495]; MYL2 [PMID 28212632, 28903495]; OGA; PNP [PMID 12928150, 19248796, 32406909]; SLC11A2 [PMID 25483413, 28903495]; SLC4A7 [PMID 17687451, 28903495]; SLCO1B1 [PMID 16479312, 32406909]; STIM1 [PMID 24953315, 28903495]; TRPC1 [PMID 24953315, 28903495]; VDR [PMID 19515364, 20692022, 23433214, 28903495].
SEC31A is affected by 2,2',4,4'-Tetrabromodiphenyl ether [PMID 31675489]; 4,4'-sulfonyldiphenol [PMID 34186270]; Arsenic [PMID 28242323]; CGP 52608 [PMID 28238834]; Delta(9)-tetrahydrocannabinol [PMID 18454173]; FR900359 [PMID 37730182]; Lactic Acid [PMID 30851411]; Selenium [PMID 19244175]; Vitamin E [PMID 19244175]; aflatoxin B1 [PMID 27153756]; all-trans-retinoic acid [PMID 15498508]; aristolochic acid A [PMID 33212167]; arsenite(3-) [PMID 32406909]; benzo[a]pyrene [PMID 27901495]; benzo[a]pyrene diol epoxide I [PMID 19150397, 20018196]; bisphenol A [PMID 32387340, 34186270, 37567409]; bisphenol F [PMID 34186270]; caffeine [PMID 35688186]; carbamazepine [PMID 25979313]; cisplatin [PMID 21858171, 27594783]; clozapine [PMID 34122009]; cobalt dichloride [PMID 19376846]; coumarin [PMID 35688186]; cyclosporin A [PMID 20106945]; dicrotophos [PMID 28302478].
SEC31A is affected by dorsomorphin [PMID 27188386]; doxorubicin [PMID 29803840]; enzyme inhibitor [PMID 23301498]; ethyl methanesulfonate [PMID 23649840]; hydralazine [PMID 17183730]; hydrogen peroxide [PMID 20044591]; irinotecan [PMID 18927307]; ivermectin [PMID 32959892]; lead(0) [PMID 28903495]; methyl methanesulfonate [PMID 23649840]; ozone [PMID 35430440]; perfluorooctanoic acid [PMID 26879310]; phenylmercury acetate [PMID 26272509, 27188386]; piroxicam [PMID 21858171]; quercetin [PMID 35688186]; silicon dioxide [PMID 25351596]; sodium arsenite [PMID 28595984, 29319823]; tamibarotene [PMID 15498508]; thapsigargin [PMID 22378314]; tunicamycin [PMID 22378314]; valproic acid [PMID 17183730, 23179753, 25979313, 29154799].
SEC31A is in a complex with G3BP1; RORA.